A lipid-related gene of Rattus norvegicus (LIPID MAPS Proteome Database).

EC Number: 1.1.1.1
Catalytic Activity: An alcohol + NAD(+) = an aldehyde or ketone + NADH.
Cofactor: Name=Zn(2+); Xref=ChEBI:CHEBI:29105; Evidence= ; Note=Binds 2 Zn(2+) ions per subunit. ;
Similarity: Belongs to the zinc-containing alcohol dehydrogenase family. Class-IV subfamily
Subcellular Location: Cytoplasm.
Subunit: Homodimer.
Tissue Specificity: Preferentially expressed in stomach.
KEGG pathways: Chemical carcinogenesis; Drug metabolism - cytochrome P450; Fatty acid degradation; Glycolysis / Gluconeogenesis; Metabolic pathways; Metabolism of xenobiotics by cytochrome P450; Retinol metabolism; Tyrosine metabolism
GO function: NAD binding (IDA); alcohol dehydrogenase (NAD) activity (IDA); alcohol dehydrogenase activity, zinc-dependent (IEA); ethanol binding (IDA); protein homodimerization activity (IDA); retinol binding (IDA); retinol dehydrogenase activity (IEA); zinc ion binding (IDA)
GO process: ethanol metabolic process (IDA); ethanol oxidation (IEA); retinoid metabolic process (TAS); retinol metabolic process (IDA)
GO component: cytoplasm (IEA)
Domains: Alcohol dehydrogenase GroES-like; Alcohol dehydrogenase family, zinc-type, class-IV subfamily; Alcohol dehydrogenase superfamily, zinc-type; Alcohol dehydrogenase, C-terminal; Alcohol dehydrogenase, zinc-type, conserved site; GroES (chaperonin 10)-like; NAD(P)-binding domain

Name of this entry: Adh7, alcohol dehydrogenase 7 (class IV), mu or sigma polypeptide (Rattus norvegicus).